ModelSEED biochemistry: compounds

alpha-D-Gal-(1->6)-beta-D-Man-(1->4)-beta-D-Man-(1->4)-D-Man (cpd39739): formula C24H42O21, charge 0; SMILES OC[C@H]1O[C@@H](OC[C@H]2O[C@@H](O[C@H]3[C@H](O)[C@H](O)[C@H](O[C@H]4[C@H](O)[C@H](O)C(O)O[C@@H]4CO)O[C@@H]3CO)[C@@H](O)[C@@H](O)[C@@H]2O)[C@H](O)[C@@H](O)[C@H]1O; InChIKey FPBCRLIOSBQLHS-KOYNTSQSSA-N; synonyms alpha-D-galactopyranosyl-(1->6)-beta-D-mannopyranosyl-(1->4)-beta-D-mannopyranosyl-(1->4)-D-mannopyranose; ChEBI 189418; reaction: H2O + alpha-D-Gal-(1->6)-beta-D-Man-(1->4)-beta-D-Man-(1->4)-D-Man <=> Galactose + beta-D-Man-(1->4)-beta-D-Man-(1->4)-D-Man (rxn56898)
3-chloro-L-tyrosine (cpd39740): formula C9H10ClNO3, charge 0; SMILES [NH3+][C@@H](Cc1ccc(O)c(Cl)c1)C(=O)[O-]; InChIKey ACWBBAGYTKWBCD-ZETCQYMHSA-N; synonyms (2S)-2-ammonio-3-(3-chloro-4-hydroxyphenyl)propanoate; (2S)-2-azaniumyl-3-(3-chloro-4-hydroxyphenyl)propanoate; 3-chloro-L-Tyr zwitterion; 3-chlorotyrosine; ClY; MetaCyc CPD-25940; ChEBI 189422; reaction: NADP + L-Tyrosine + Cl- <=> NADPH + 3-chloro-L-tyrosine (rxn56899)
3-bromo-L-tyrosine (cpd39741): formula C9H10BrNO3, charge 0; SMILES [NH3+][C@@H](Cc1ccc(O)c(Br)c1)C(=O)[O-]; InChIKey HGWOSUKIFQMEIF-ZETCQYMHSA-N; synonyms 3-bromo-L-Tyr zwitterion; 3-bromotyrosine; BrY; MetaCyc CPD-25939; ChEBI 189423; reaction: NADP + L-Tyrosine + HBr <=> NADPH + 3-bromo-L-tyrosine (rxn56900)
N-hexadecanoyl-3-oxosphinganine (cpd39742): formula C34H67NO3, charge 0; SMILES CCCCCCCCCCCCCCCC(=O)N[C@@H](CO)C(=O)CCCCCCCCCCCCCCC; InChIKey KOBCXJLOSVLMFJ-YTTGMZPUSA-N; synonyms N-C16:0-3-KDS; N-hexadecanoyl-3-oxodihydrosphingosine; ChEBI 189534; reaction: Palmitoyl-CoA + 3-Dehydrosphinganine <=> CoA + H+ + N-hexadecanoyl-3-oxosphinganine (rxn56909)
N-tetradecanoyl-3-oxosphinganine (cpd39744): formula C32H63NO3, charge 0; SMILES CCCCCCCCCCCCCCCC(=O)[C@H](CO)NC(=O)CCCCCCCCCCCCC; InChIKey LGVOWFDBBQAFOS-PMERELPUSA-N; synonyms N-C14:0-3-KDS; N-tetradecanoyl-3-ketodihydrosphingosine; ChEBI 189536; reaction: Myristoyl-CoA + 3-Dehydrosphinganine <=> CoA + H+ + N-tetradecanoyl-3-oxosphinganine (rxn56908)
N-dodecanoyl-3-oxosphinganine (cpd39745): formula C30H59NO3, charge 0; SMILES CCCCCCCCCCCCCCCC(=O)[C@H](CO)NC(=O)CCCCCCCCCCC; InChIKey CPHUADCSSNYTPL-NDEPHWFRSA-N; synonyms N-C12:0-3-KDS; N-dedecanoyl-3-oxodihydrosphingosine; ChEBI 189537; reaction: Lauroyl-CoA + 3-Dehydrosphinganine <=> CoA + H+ + N-dodecanoyl-3-oxosphinganine (rxn56907)
N-decanoyl-3-oxosphinganine (cpd39746): formula C28H55NO3, charge 0; SMILES CCCCCCCCCCCCCCCC(=O)[C@H](CO)NC(=O)CCCCCCCCC; InChIKey HFJACIFXJWXLFZ-SANMLTNESA-N; synonyms N-C10:0-3-KDS; N-capryl-3-ketosphinganine; N-decanoyl-3-oxodihydrosphingosine; ChEBI 189538; reaction: 3-Dehydrosphinganine + Decanoyl-CoA <=> CoA + H+ + N-decanoyl-3-oxosphinganine (rxn56906)
N-octanoyl-3-oxosphinganine (cpd39747): formula C26H51NO3, charge 0; SMILES CCCCCCCCCCCCCCCC(=O)[C@H](CO)NC(=O)CCCCCCC; InChIKey URVYCCDCBZCAJG-DEOSSOPVSA-N; synonyms N-capryloyl-3-ketodihydrosphingosine; N-octanoyl-3-oxodihydrosphingosine; ChEBI 189539; reaction: Octanoyl-CoA + 3-Dehydrosphinganine <=> CoA + H+ + N-octanoyl-3-oxosphinganine (rxn56905)
N-octadecanoyl-3-oxosphinganine (cpd39748): formula C36H71NO3, charge 0; SMILES CCCCCCCCCCCCCCCCCC(=O)N[C@@H](CO)C(=O)CCCCCCCCCCCCCCC; InChIKey GEETWOIPZNDIGH-UMSFTDKQSA-N; synonyms N-C18:0-3-KDS; N-octadecanoyl-3-ketodihydrosphingosine; N-octadecanoyl-3-oxodihydrosphingosine; ChEBI 189540; reaction: strcoa + 3-Dehydrosphinganine <=> CoA + H+ + N-octadecanoyl-3-oxosphinganine (rxn56910)
N-eicosanoyl-3-oxosphinganine (cpd39749): formula C38H75NO3, charge 0; SMILES CCCCCCCCCCCCCCCCCCCC(=O)N[C@@H](CO)C(=O)CCCCCCCCCCCCCCC; InChIKey HQZDACGDHBRUFJ-BHVANESWSA-N; synonyms N-C20:0-3-KDS; N-icosanoyl-3-ketosphinganine; N-icosanoyl-3-oxodihydrosphingosine; ChEBI 189541; reaction: Icosanoyl-CoA + 3-Dehydrosphinganine <=> CoA + H+ + N-eicosanoyl-3-oxosphinganine (rxn56911)
N-docosanoyl-3-ketodihydrosphingosine (cpd39750): formula C40H79NO3, charge 0; SMILES CCCCCCCCCCCCCCCCCCCCCC(=O)N[C@@H](CO)C(=O)CCCCCCCCCCCCCCC; InChIKey FESKEHGEZATRNN-LHEWISCISA-N; synonyms N-C22:0-3-KDS; N-behenoyl-3-ketodihydrosphingosine; N-docosanoyl-3-oxodihydrosphingosine; ChEBI 189542; reaction: 3-Dehydrosphinganine + Behenoyl-CoA <=> CoA + H+ + N-docosanoyl-3-ketodihydrosphingosine (rxn56912)
N-tetracosanoyl-3-oxosphinganine (cpd39751): formula C42H83NO3, charge 0; SMILES CCCCCCCCCCCCCCCCCCCCCCCC(=O)N[C@@H](CO)C(=O)CCCCCCCCCCCCCCC; InChIKey AOIWIVYVNRDQBB-FAIXQHPJSA-N; synonyms N-C24:0-3-KDS; N-lignoceroyl-3-ketodihydrosphingosine; N-myristoyl-3-oxodihydrosphingosine; ChEBI 189543; reaction: 3-Dehydrosphinganine + Lignoceroyl-CoA <=> CoA + H+ + N-tetracosanoyl-3-oxosphinganine (rxn56913)
N-(9Z-hexadecenoyl)-3-oxosphinganine (cpd39752): formula C34H65NO3, charge 0; SMILES CCCCCC/C=C\CCCCCCCC(=O)N[C@@H](CO)C(=O)CCCCCCCCCCCCCCC; InChIKey ZUTNFFQGTRZIQE-ZMHHRVERSA-N; synonyms N-(9Z-hexadecenoyl)-3-ketodihydrosphingosine; N-(9Z-hexadecenoyl)-3-oxodihydrosphingosine; N-C16:1(9Z)-3-KDS; ChEBI 189544; reaction: 3-Dehydrosphinganine + 16:1-delta9-CoA <=> CoA + H+ + N-(9Z-hexadecenoyl)-3-oxosphinganine (rxn56914)
(2E,6E,10E)-geranylgeranial (cpd39753): formula C20H32O, charge 0; SMILES CC(C)=CCC/C(C)=C/CC/C(C)=C/CC/C(C)=C/C=O; InChIKey AVHRJMXIKKJVHG-QIRCYJPOSA-N; synonyms geranylgeranal; MetaCyc CPD-25387; ChEBI 189549; reaction: H2O + O2 + (E,E,E)-geranylgeranyl cysteine => H2O2 + L-Cysteine + (2E,6E,10E)-geranylgeranial (rxn56915)
N(1)-ethyl-dAMP residue (cpd39754): formula C12H16N5O5PR2, charge 0; SMILES *O[C@H]1C[C@H](n2cnc3c(N)[n+](CC)cnc32)O[C@@H]1COP(*)(=O)[O-]; synonyms N(1)-ethyldeoxyadenosine 5'-monophosphate residue; ChEBI 189555
(3,5-dihydroxyphenyl)acetate (cpd39755): formula C8H7O4, charge -1; SMILES O=C([O-])Cc1cc(O)cc(O)c1; InChIKey IOVOJJDSFSXJQN-UHFFFAOYSA-M; synonyms 3,5-dihydroxyphenylacetate; ChEBI 189559; reaction: H2O + 3,5-Dihydroxyphenylacetyl-CoA => CoA + H+ + (3,5-dihydroxyphenyl)acetate (rxn56917)
2''-O-lipoyl-ADP-D-ribose (cpd39756): formula C23H33N5O15P2S2, charge -2; SMILES Nc1ncnc2c1ncn2[C@@H]1O[C@H](COP(=O)([O-])OP(=O)([O-])OC[C@H]2OC(O)[C@H](OC(=O)CCCC[C@@H]3CCSS3)[C@@H]2O)[C@@H](O)[C@H]1O; InChIKey QVYAUSLTHSZPGE-PTDMADCPSA-L; ChEBI 189572; reaction: H2O + NAD + (R)-N(6)-lipoyl-L-lysyl-[protein] <=> Nicotinamide + 2''-O-lipoyl-ADP-D-ribose + L-lysyl-[protein] (rxn55505)
2''-O-biotinyl-ADP-D-ribose (cpd39757): formula C25H35N7O16P2S, charge -2; SMILES Nc1ncnc2c1ncn2[C@@H]1O[C@H](COP(=O)([O-])OP(=O)([O-])OC[C@H]2OC(O)[C@H](OC(=O)CCCC[C@@H]3SC[C@@H]4NC(=O)N[C@@H]43)[C@@H]2O)[C@@H](O)[C@H]1O; InChIKey GCWCBBFOEBTFCM-ZRNDBVKMSA-L; ChEBI 189573; reaction: H2O + NAD + N(6)-biotinyl-L-lysyl-[protein] <=> Nicotinamide + 2''-O-biotinyl-ADP-D-ribose + L-lysyl-[protein] (rxn56929)
1-O-alkyl-2-acetyl-3-acylglycerol (cpd39758): formula C6H8O5R2, charge 0; SMILES *OCC(COC(*)=O)OC(C)=O; ChEBI 189574; reaction: a 1,2-diacyl-sn-glycero-3-phosphocholine + 1-O-alkyl-2-acetylglycerol <=> 1-O-alkyl-2-acetyl-3-acylglycerol + a monoacyl-sn-glycero-3-phosphocholine (rxn51926)
1,N(6)-etheno-dAMP residue (cpd39759): formula C12H11N5O5PR2, charge -1; SMILES *O[C@H]1C[C@H](n2cnc3c2ncn2ccnc32)O[C@@H]1COP(*)(=O)[O-]; ChEBI 189583
3,N(4)-etheno-dCMP residue (cpd39760): formula C11H11N3O6PR2, charge -1; SMILES *O[C@H]1C[C@H](n2ccc3nccn3c2=O)O[C@@H]1COP(*)(=O)[O-]; ChEBI 189585
1,N(2)-etheno-dGMP residue (cpd39761): formula C12H11N5O6PR2, charge -1; SMILES *O[C@H]1C[C@H](n2cnc3c(=O)n4cc[nH]c4nc32)O[C@@H]1COP(*)(=O)[O-]; ChEBI 189586
3-O-(alpha-L-fucosyl)-L-threonyl residue (cpd39762): formula C10H18NO6R2, charge 1; SMILES *[NH2+][C@H](C(*)=O)[C@@H](C)O[C@@H]1O[C@@H](C)[C@@H](O)[C@@H](O)[C@@H]1O; ChEBI 189631
3-O-(N-acetyl-beta-D-glucosaminyl-(1->3)-alpha-L-fucosyl)-L-seryl residue (cpd39763): formula C17H29N2O11R2, charge 1; SMILES *[NH2+][C@@H](CO[C@@H]1O[C@@H](C)[C@@H](O)[C@@H](O[C@@H]2O[C@H](CO)[C@@H](O)[C@H](O)[C@H]2NC(C)=O)[C@@H]1O)C(*)=O; ChEBI 189633
3-O-(N-acetyl-beta-D-glucosaminyl-(1->3)-alpha-L-fucosyl)-L-threonyl residue (cpd39764): formula C18H31N2O11R2, charge 1; SMILES *[NH2+][C@H](C(*)=O)[C@@H](C)O[C@@H]1O[C@@H](C)[C@@H](O)[C@@H](O[C@@H]2O[C@H](CO)[C@@H](O)[C@H](O)[C@H]2NC(C)=O)[C@@H]1O; ChEBI 189634
3-O-(beta-D-glucosyl-(1->3)-alpha-L-fucosyl)-L-threonyl residue (cpd39765): formula C16H28NO11R2, charge 1; SMILES *[NH2+][C@H](C(*)=O)[C@@H](C)O[C@@H]1O[C@@H](C)[C@@H](O)[C@@H](O[C@@H]2O[C@H](CO)[C@@H](O)[C@H](O)[C@H]2O)[C@@H]1O; ChEBI 189636
3-O-(beta-D-glucosyl-(1->3)-alpha-L-fucosyl)-L-seryl residue (cpd39766): formula C15H26NO11R2, charge 1; SMILES *[NH2+][C@@H](CO[C@@H]1O[C@@H](C)[C@@H](O)[C@@H](O[C@@H]2O[C@H](CO)[C@@H](O)[C@H](O)[C@H]2O)[C@@H]1O)C(*)=O; ChEBI 189637
beta-D-Gal-(1->4)-beta-D-GlcNAc-(1->3)-alpha-L-Fuc-L-threonine residue (cpd39767): formula C24H41N2O16R2, charge 1; SMILES *[NH2+][C@H](C(*)=O)[C@@H](C)O[C@@H]1O[C@@H](C)[C@@H](O)[C@@H](O[C@@H]2O[C@H](CO)[C@@H](O[C@@H]3O[C@H](CO)[C@H](O)[C@H](O)[C@H]3O)[C@H](O)[C@H]2NC(C)=O)[C@@H]1O; synonyms beta-D-galactosyl-(1->4)-N-acetyl-beta-D-glucosaminyl-(1->3)-alpha-L-fucosyl-L-threonyl residue; ChEBI 189638
beta-D-Gal-(1->4)-beta-D-GlcNAc-(1->3)-alpha-L-Fuc-L-serine residue (cpd39768): formula C23H39N2O16R2, charge 1; SMILES *[NH2+][C@@H](CO[C@@H]1O[C@@H](C)[C@@H](O)[C@@H](O[C@@H]2O[C@H](CO)[C@@H](O[C@@H]3O[C@H](CO)[C@H](O)[C@H](O)[C@H]3O)[C@H](O)[C@H]2NC(C)=O)[C@@H]1O)C(*)=O; synonyms beta-D-galactosyl-(1->4)-N-acetyl-beta-D-glucosaminyl-(1->3)-alpha-L-fucosyl-L-seryl residue; ChEBI 189639
2''-O-hexadecanoyl-ADP-D-ribose (cpd39769): formula C31H51N5O15P2, charge -2; SMILES CCCCCCCCCCCCCCCC(=O)O[C@H]1C(O)O[C@H](COP(=O)([O-])OP(=O)([O-])OC[C@H]2O[C@@H](n3cnc4c(N)ncnc43)[C@H](O)[C@@H]2O)[C@H]1O; InChIKey KFLCWQDLOJLOAV-PPZPTHIZSA-L; ChEBI 189673; reaction: H2O + NAD + N(6)-hexadecanoyl-L-lysyl-[protein] <=> Nicotinamide + 2''-O-hexadecanoyl-ADP-D-ribose + L-lysyl-[protein] (rxn56947)
2''-O-tetradecanoyl-ADP-D-ribose (cpd39770): formula C29H47N5O15P2, charge -2; SMILES CCCCCCCCCCCCCC(=O)O[C@H]1C(O)O[C@H](COP(=O)([O-])OP(=O)([O-])OC[C@H]2O[C@@H](n3cnc4c(N)ncnc43)[C@H](O)[C@@H]2O)[C@H]1O; InChIKey UIDOGMGTRGOBRS-XTIGVTNDSA-L; ChEBI 189674; reaction: H2O + NAD + N(6)-tetradecanoyl-L-lysyl-[protein] <=> Nicotinamide + 2''-O-tetradecanoyl-ADP-D-ribose + L-lysyl-[protein] (rxn56948)
2''-O-dodecanoyl-ADP-D-ribose (cpd39771): formula C27H43N5O15P2, charge -2; SMILES CCCCCCCCCCCC(=O)O[C@H]1C(O)O[C@H](COP(=O)([O-])OP(=O)([O-])OC[C@H]2O[C@@H](n3cnc4c(N)ncnc43)[C@H](O)[C@@H]2O)[C@H]1O; InChIKey JNNOTBZHIYZBTB-JVCKPCHYSA-L; ChEBI 189687; reaction: H2O + NAD + N(6)-dodecanoyl-L-lysyl-[protein] <=> Nicotinamide + 2''-O-dodecanoyl-ADP-D-ribose + L-lysyl-[protein] (rxn56962)
2''-O-decanoyl-ADP-D-ribose (cpd39772): formula C25H39N5O15P2, charge -2; SMILES CCCCCCCCCC(=O)O[C@H]1C(O)O[C@H](COP(=O)([O-])OP(=O)([O-])OC[C@H]2O[C@@H](n3cnc4c(N)ncnc43)[C@H](O)[C@@H]2O)[C@H]1O; InChIKey OWVFTUODSKMWAZ-GMCRMSNUSA-L; ChEBI 189688; reaction: H2O + NAD + N(6)-decanoyl-L-lysyl-[protein] <=> Nicotinamide + 2''-O-decanoyl-ADP-D-ribose + L-lysyl-[protein] (rxn56963)
2''-O-octanoyl-ADP-D-ribose (cpd39773): formula C23H35N5O15P2, charge -2; SMILES CCCCCCCC(=O)O[C@H]1C(O)O[C@H](COP(=O)([O-])OP(=O)([O-])OC[C@H]2O[C@@H](n3cnc4c(N)ncnc43)[C@H](O)[C@@H]2O)[C@H]1O; InChIKey HMQLJKZQKUITKI-IUHSBPRQSA-L; ChEBI 189693; reaction: H2O + NAD + N(6)-octanoyl-L-lysyl-[protein] <=> Nicotinamide + 2''-O-octanoyl-ADP-D-ribose + L-lysyl-[protein] (rxn56964)
1-octadecanoyl-2-acyl-sn-glycero-3-phosphoethanolamine (cpd39774): formula C24H47NO8PR, charge 0; SMILES *C(=O)O[C@H](COC(=O)CCCCCCCCCCCCCCCCC)COP(=O)([O-])OCC[NH3+]; ChEBI 189703; reaction: strcoa + L-1-Lysophosphatidylethanolamine <=> CoA + 1-octadecanoyl-2-acyl-sn-glycero-3-phosphoethanolamine (rxn56952)